Organism: Salmonella choleraesuis (strain SC-B67)

Member: Bifunctional protein FolD, gene folD (SCH_0581), UniProt Q57S24, EC 1.5.1.5, 3.5.4.9
  (6R)-5,10-methylene-5,6,7,8-tetrahydrofolate + NADP(+) = (6R)-5,10-methenyltetrahydrofolate + NADPH [RHEA:22812]
  (6R)-5,10-methenyltetrahydrofolate + H2O = (6R)-10-formyltetrahydrofolate + H(+) [RHEA:23700]
  Evidence for the pathway: by sequence model
Member: Serine hydroxymethyltransferase, gene glyA (SCH_2549), UniProt Q57LF7, EC 2.1.2.1
  (6R)-5,10-methylene-5,6,7,8-tetrahydrofolate + glycine + H2O = (6S)-5,6,7,8-tetrahydrofolate + L-serine [RHEA:15481]
  Cofactors: pyridoxal 5'-phosphate
  Location: Cytoplasm
  Evidence for the pathway: by sequence model

Pathway: tetrahydrofolate interconversion (one-carbon metabolism) in Salmonella choleraesuis (strain SC-B67).
